A KEGG ortholog group

[Functional classification]
- KEGG Orthology (KO) > Brite Hierarchies > Protein families: signaling and cellular processes > Prokaryotic defense system
- Prokaryotic defense system > CRISPR-Cas system > Type I CRISPR-Cas system > Subtype I-B factors

Name of this ortholog: CRISPR-associated protein Csh1
KEGG ortholog K19114
Symbol: csh1

[References]
- Haft DH et al. A guild of 45 CRISPR-associated (Cas) protein families and multiple CRISPR/Cas subtypes exist in prokaryotic genomes. PLoS Comput Biol 1:e60 (2005) doi:10.1371/journal.pcbi.0010060
